Caption: The IL-23/IL-17 axis in inflammation: Hypothetical mechanisms linking comorbid psoriasis and atherosclerosis. The shared molecular mechanisms, such as the IL-23/IL-17 inflammatory pathway, may exist in the pathogenesis of psoriasis and atherosclerosis. Stimulated keratinocytes and vascular endothelial cells will transfer signals to inflammatory cells (e.g., macrophages, dendritic cells, lymphocytes and monocytes) in skin epidermis or endothelium to release transforming growth factor (TGF)-β and inflammatory cytokines (e.g., IL-6, IL-21, IL-1β, IL-12, and IL-23). Thus, the inflammatory microenvironment emerges to stimulate the production of IL-17. IL-17 family includes 6 subtypes (IL17A-F), and the expressions of IL-17A and IL-17F are significantly elevated in the disease process. There are several types of IL-17-derived cells (e.g., innate lymphoid cells (ILCs), γ δ T cells, naïve T cells, mast cells, and neutrophils) and the main source of IL-17 is the differentiation of naive T cells into Th17 cells. Naive T cells can also be differentiated into Th1 cells that promote the production of IFN- γ and TNF-α to assist the IL-23/IL-17 axis in the pathogenesis of the diseases. Th17 cells also highly express IL-23R for IL-23 binding, which sustains IL-17 production and increases Th17 cell proliferation and survival. Th17 cell differentiation requires retinoid-related orphan receptor (ROR)-γt that cooperates with other transcription factors, including ROR-α, signal transducers and transcriptional activators 3 (STAT3) for resultant IL-17 production, which could further aggravate the inflammation on the epidermis and show proatherogenic effects on vascular endothelium. Current evidence tends to support the view that IL-17 exerts mainly pro-inflammatory role in the comorbid psoriasis and atherosclerosis.
Paper: Interleukin-17 Links Inflammatory Cross-Talks Between Comorbid Psoriasis and Atherosclerosis. Yan Wang, et al. Front Immunol. 2022;13:835671. PMC9063001, F2
Pathway figure: Interleukin-17 Links Inflammatory Cross-Talks Between Comorbid Psoriasis and Atherosclerosis
